Compound: Resibufogenin
KEGG compound C17058
Also called: Bufogein; (3beta,5beta,15beta)-14,15-Epoxy-3-hydroxybufa-20,22-dienolide

## Properties
Formula: C24H32O4
Exact mass: 384.2301
Mol weight: 384.5085

## Classification
Compounds with biological roles > Steroids > 24-Carbon atoms > Bufanolide derivatives
Lipids > ST  Sterol lipids > ST01 Sterols > ST0113 Bufanolides and derivatives

## Comment
Same as: D01378

## Cross-references
CAS: 465-39-4
PubChem: 96023536
ChEBI: 31319
LIPIDMAPS: LMST01130031
PDB-CCD: 6JI[PDBj]
NIKKAJI: J2.050H
